Organism: Saccharomyces cerevisiae S288C
Assembly: Heterodimer

Components:
- UBC13 (Ubiquitin-conjugating enzyme E2 13, UniProt P52490), 1 copy
- MMS2 (Ubiquitin-conjugating enzyme variant MMS2, UniProt P53152), 1 copy

EC: 2.3.2.23
PDB structures: 1JAT, 5OJW
Evidence: physical interaction evidence used in manual assertion (ECO:0000353); intact:EBI-1031516

Complex: MMS2-UBC13 ubiquitin ligase complex
Complex Portal accession: CPX-2541
Also called: MMS2-UBC13 ubiquitin ligase complex

Ubiquitin ligase complex. Transfers the thioester-bound donor ubiquitin from Ubc13 onto the Mms2 catalytically inactive E2 variant. Functions in concert with RING E3 ubiquitin ligase RAD5 to catalyze the Lys-63-linked polyubiquitination of monoubiquitinated replication processivity factor PCNA (CPX-544). MMS2 positions the acceptor ubiquitin so that only Lys-63 approaches the active site cysteine of UBC13. This modification activates the recombination-like DNA damage-avoidance mechanism, in which the replicating polymerase avoids synthesis opposite damaged DNA by transient switching of the template, from the damaged DNA strand to the intact newly synthesized strand of the sister chromatid.

Gene Ontology: UBC13-MMS2 complex (GO:0031372); ubiquitin-protein transferase activity (GO:0004842); ATP binding (GO:0005524); error-free postreplication DNA repair (GO:0042275)